Orcinol (cpd00543) in ModelSEED biochemistry

formula C7H8O2, charge 0, mass 124.0; SMILES Cc1cc(O)cc(O)c1; InChIKey OIPPWFOQEKKFEE-UHFFFAOYSA-N

Synonyms: 1,3-Dihydroxy-5-methylbenzene; 3,5-Dihydroxytoluene; 3,5-Toluenediol; 3,5-dihydroxytoluene; 3,5-toluenediol; 3-Hydroxy-5-methylphenol; 5-Methyl-1,3-benzenediol; 5-Methyl-1,3-dihydroxybenzene

KEGG C00727; MetaCyc ORCINOL-CPD; ChEBI 16536

Formed in:
- H+ + Orsellinate => CO2 + Orcinol (rxn02032, EC 4.1.1.58)
- Acetyl-CoA + 3 H+ + 3 Malonyl-CoA => 4 CoA + 4 CO2 + Orcinol (rxn55390)
Consumed in:
- NADH + O2 + H+ + Orcinol => H2O + NAD + 2,3,5-Trihydroxytoluene (rxn02031, EC 1.14.13.6)
- S-Adenosyl-L-methionine + Orcinol <=> S-Adenosyl-homocysteine + H+ + 3-methoxy 5 hydroxytoluene (rxn25308)